MNXR177782: RXN1F-15.c

Reaction: indole carboxyl tetrahydro-thiazole (MNXM11863) = dihydrocamalexic acid (MNXM163356)
Not balanced or not checked.
Compounds:
- indole carboxyl tetrahydro-thiazole (MNXM11863; seedM:cpd27290), C12H11N2O2S, charge -1, SMILES O=C([O-])C1CSC(C2=CNC3=CC=CC=C32)N1
- dihydrocamalexic acid (MNXM163356; chebi:47794), C12H10N2O2S, charge 0, SMILES O=C(O)C1CSC(C2=CNC3=C2C=CC=C3)=N1

The same reaction in each source database:
- ModelSEED rxn26504 (RXN1F-15.c): indole carboxyl tetrahydro-thiazole = 3 H+ + 2-(indole-3-yl)-4,5-dihydro-1,3-thiazole-4-carboxylic acid
